Functional Regulation of KATP Channels and Mutant Insight Into Clinical Therapeutic Strategies in Cardiovascular Diseases
Functional Regulation of KATP Channels and Mutant Insight Into Clinical Therapeutic Strategies in Cardiovascular Diseases. Zhicheng Wang, et al. Front Pharmacol. 2022;13:868401. PMC9274113, F3

The functional regulation of active small molecules on KATP channels. (A) H2S participates in KATP channel regulation. H2S acts on the corresponding organ/tissues/cytochemical small molecules in the oval through KATP channels to produce physiological effects in a rectangular box. The black up and down arrows inside the ellipse represent increasing and decreasing, respectively. (B). NO participates in KATP channel regulation. The relative drugs in the ellipses produce physiological effects in the rectangular boxes through the KATP channels and NO/CGMP signaling pathways, which the reaction goes in the direction of the arrows in the same color. (C). O2 participates in KATP channel regulation. Hypoxia results in a decrease in ATP/ADP acting on KATP channels to prevent action potential generation and cell contraction; The KATP channel acts on skeletal muscle and affects O2 transport to sustain submaximal exercise tolerance; The KATP channel affects anterior cerebral circulation and total cerebral perfusion through O2 transport to prevent action potential generation and cell contraction. The black up and down arrows inside the ellipse represent increasing and decreasing, respectively. (D). Other small active molecules. CORM-3 can mimic the HO-1/CO pathway, activate mitoKATP channels and elicit cardioprotection against hypoxia-reoxygenation injury by inhibiting the Na+/HCO3− transporter; CORM-2 alleviates gastric lesions at the systemic level via KATP channels, reducing gastric DNA oxidation and inflammatory responses; SO2 plays a vasodilatory role through KATP channel activation in the peripheral cardiovascular system at high concentrations (>500 μmol/L).

Automatic matches of the figure's words to Homo sapiens gene names (unchecked): INS, NPPA, FUT6
